EC 7.2.2.17: ABC-type ferric enterobactin transporter

Reaction catalysed:
- Fe(III)-enterobactin(out) + ATP + H2O = Fe(III)-enterobactin(in) + ADP + phosphate + H(+)
Other names: ferric enterobactin ABC transporter; ferric enterobactin transporting ATPase
Comments:
- An ATP-binding cassette (ABC) type transporter, characterized by the presence of two similar ATP-binding domains/proteins and two integral membrane domains/proteins.
- A bacterial enzyme that interacts with an extracytoplasmic substrate binding protein and mediates the high affinity uptake of Fe(3+)-enterobactin complexes.
Class: Translocases (EC 7.-.-.-) > Catalysing the translocation of inorganic cations (EC 7.2.-.-) > Linked to the hydrolysis of a nucleoside triphosphate (EC 7.2.2.-)
Rhea reactions: Fe(III)-enterobactin(out) + ATP + H2O = Fe(III)-enterobactin(in) + ADP + phosphate + H(+) (RHEA:58492)

Swiss-Prot proteins (1 in 1 organisms):
- Escherichia coli (strain K12): fepC (P23878)
